SO4468 regulon
Shewanella sp W3-18-1, RegPrecise 3

Regulator family: TetR
Regulator locus tag: Sputw3181_0228
Regulog: SO4468 - Shewanellaceae
Regulator type: Transcription factor
Regulation mode: repressor
Size: 5 genes in 2 operons
Method: comparative genomics reconstruction; positions are relative to the first gene's start codon

Regulated operons:
Operon SO4468
  Site: CTAGACGACCGGTCTAATTT at -25 (score 5.7)
  SO4468 (Sputw3181_0228): Transcriptional regulator, TetR family
Operon SO4469-Sbal_0270-Sbal_0269-Sbal_0269
  Site: TTAGACGACTGGTCTACTAA at -64 (score 5.9)
  SO4469 (Sputw3181_0227): Alcohol dehydrogenase, iron-containing
  Sbal_0270 (Sputw3181_0226): ThiJ/PfpI family protein
  Sbal_0269 (Sputw3181_0225): Glutathione S-transferase (EC 2.5.1.18)
  Sbal_0269 (Sputw3181_0224): Glutathione S-transferase (EC 2.5.1.18)
